Pathway figure: Signal transduction and regulation of secondary metabolism in response to salt stress in S
Paper: Combined Transcriptomic and Metabolomic Analysis Reveals the Role of Phenylpropanoid Biosynthesis Pathway in the Salt Tolerance Process of Sophora alopecuroides. Youcheng Zhu, et al. Int J Mol Sci. 2021 Mar;22(5):2399. PMC7957753, F9
Text mining of the figure suggests these Homo sapiens genes: MYC, MYB, TF

Caption: Signal transduction and regulation of secondary metabolism in response to salt stress in S. alopecuroides. The arrow indicates that the previous item activates the latter item, and the non-arrow indicates that the previous item inhibits the latter item.
